MNXR133820: alcohol dehydrogenase

Reaction: NADH (MNXM10) + H(+) (MNXM1) + 16-oxohexadecanoate (MNXM6648) = 16-hydroxyhexadecanoate (MNXM2459) + NAD(+) (MNXM8)
Mass and charge balanced.
EC numbers: 1.1.1.1 (alcohol dehydrogenase)

The same reaction in each source database:
- Rhea 60984: 16-hydroxyhexadecanoate + NAD(+) = 16-oxohexadecanoate + NADH + H(+)
- SABIO-RK 9584: NAD+ + 16-Hydroxyhexadecanoic acid = NADH + H+ + 16-Oxohexadecanoic acid
